Pathway figure: Percentage fractions of urinary di(2-ethylhexyl) phthalate metabolites: Association with obesity and insulin resistance in Korean girls
Paper: Percentage fractions of urinary di(2-ethylhexyl) phthalate metabolites: Association with obesity and insulin resistance in Korean girls. Shin-Hye Kim, et al. PLoS One. 2018;13(11):e0208081. PMC6258563, Fig 1
Automatic matches of the figure's words to Homo sapiens gene names (unchecked): RRM1, RRM2, LYST

Caption: The relative rate of metabolism (RRM) was calculated as the product-to-precursor molar concentration ratio as follows: RRM1 = ([MEHHP] + [MEOHP])/[MEHP]; RRM2 = ([MEOHP]/[MEHHP]) × 10; RRM3 = [MECPP]/[MEHP].
